dGTP + methylglyoxal = N(2)-(1-hydroxy-2-oxopropyl)-dGTP
Rhea reaction RHEA:57212

Left side:
- dGTP [dGTP(4−)]: CHEBI:61429; formula C10H12N5O13P3, charge -4; SMILES Nc1nc2c(ncn2[C@H]2C[C@H](O)[C@@H](COP(=O)([O-])OP(=O)([O-])OP(=O)([O-])[O-])O2)c(=O)[nH]1
- methylglyoxal: CHEBI:17158; formula C3H4O2, charge 0; SMILES CC(=O)C=O
Right side:
- N(2)-(1-hydroxy-2-oxopropyl)-dGTP [N2-(1-hydroxy-2-oxopropyl)-dGTP(4−)]: CHEBI:141569; formula C13H16N5O15P3, charge -4; SMILES CC(=O)C(O)Nc1nc2c(ncn2[C@H]2C[C@H](O)[C@@H](COP(=O)([O-])OP(=O)([O-])OP(=O)([O-])[O-])O2)c(=O)[nH]1
Reaction SMILES (left to right): N/C1=N/C2=C(N=CN2[C@H]2C[C@H](O)[C@@H](COP(=O)([O-])OP(=O)([O-])OP(=O)([O-])[O-])O2)C(=O)N1.[H]C(=O)C(C)=O>>CC(=O)C(O)N/C1=N/C2=C(N=CN2[C@H]2C[C@H](O)[C@@H](COP(=O)([O-])OP(=O)([O-])OP(=O)([O-])[O-])O2)C(=O)N1
Status: approved, chemically balanced.
Comment: This reaction can occur spontaneously.

Literature: PMID:23334546, PMID:28596309, PMID:18533367
